Automatic matches of the figure's words to Homo sapiens gene names (unchecked): AKR1C3, HSD17B2, HSD17B8, HSD17B14, CYP19A1, HSD17B1, HSD17B7, HSD17B12, STS, SULT1E1

Caption: Estrogen biosynthesis. Formation of estrogens via the aromatase pathway from androstenedione and testosterone, by the actions of aromatase (CYP19A1), and the reductive 17β-hydroxysteroid dehydrogenases types 1, 7, and 12 (HSD17B1, HSD17B7, HSD17B12) and type 5 (AKR1C3). Formation of estrogens via the sulfatase pathway from estrone-sulfate, by the action of sulfatase (STS), and the reductive HSD17B1, HSD17B7, and HSD17B12. The oxidative 17β-HSD types 2, 4, 8, and 14 (HSD17B2, HSD17B4, HSD17B8, HSD17B14) catalyze the inactivation of estradiol to estrone and sulfotransferase (SULT1E1) catalyzes conjugation of estrone.
Paper: The Significance of the Sulfatase Pathway for Local Estrogen Formation in Endometrial Cancer. Maša Sinreih, et al. Front Pharmacol. 2017;8:368. PMC5481366, Figure 1
Pathway figure: Estrogen biosynthesis
